MNXR169257: reaction in the MetaNetX namespace

Reaction: reduced [NADPH--hemoprotein reductase] + lipoxin A4 + O2 = oxidized [NADPH--hemoprotein reductase] + 20-hydroxy-lipoxin A4 + H2O
Not balanced or not checked.
Compounds:
- reduced [NADPH--hemoprotein reductase] (MNXM1090405; rheaG:11964)
- lipoxin A4 (MNXM12129; chebi:67026), C20H31O5, charge -1, SMILES CCCCC[C@H](O)/C=C/C=C\C=C\C=C\[C@@H](O)[C@@H](O)CCCC(=O)[O-]
- O2 (MNXM735438; chebi:15379), O2, charge 0, SMILES O=O
- oxidized [NADPH--hemoprotein reductase] (MNXM1090406; rheaG:11965)
- 20-hydroxy-lipoxin A4 (MNXM730633; chebi:90707), C20H31O6, charge -1, SMILES O=C([O-])CCC[C@H](O)[C@H](O)/C=C/C=C/C=C\C=C\[C@@H](O)CCCCCO
- H2O (WATER; mnx:WATER), H2O, charge 0, SMILES [H]O[H]

The same reaction in each source database:
- Rhea 48648: lipoxin A4 + reduced [NADPH--hemoprotein reductase] + O2 = 20-hydroxy-lipoxin A4 + oxidized [NADPH--hemoprotein reductase] + H2O + H(+)
